EC 7.3.2.3: ABC-type sulfate transporter (BRENDA)

Sirko, A.; Zatyka, M.; Sadowy, E.; Hulanicka, D. Sulfate and thiosulfate transport in Escherichia coli K-12: evidence for a functional overlapping of sulfate- and thiosulfate-binding proteins (1995), J. Bacteriol., 177, 4134-4136.
Organisms: Escherichia coli
Protein: K-12
Natural substrates and products: ATP + H2O + sulfate/out -> ADP + phosphate + sulfate/in (transport of sulfate and thiosulfate); ATP + H2O + thiosulfate/out -> ADP + phosphate + thiosulfate/in (transport of sulfate and thiosulfate)
Substrates and products: ATP + H2O + sulfate/out -> ADP + phosphate + sulfate/in; ATP + H2O + thiosulfate/out -> ADP + phosphate + thiosulfate/in
Subunits: the ABC-transoprter consists of both the membrane components - the products of the genes cysT, cysW and cysA and the periplasmic binders - the products of the genes cysP and sbp

Jacobson, B.L.; He, J.J.; Vermersch, P.S.; Lemon, D.D.; Quiocho, F.A. Engineered interdomain disulfide in the perplasmic receptor for sulfate transport reduces flexibility. Site-directed mutagenesis and ligand-binding studies (1991), J. Biol. Chem., 266, 5220-5225.
Organisms: Escherichia coli
Substrates and products: ATP + H2O + sulfate/out -> ADP + phosphate + sulfate/in; ATP + H2O + thiosulfate/out -> ADP + phosphate + thiosulfate/in
Localisation: periplasm (sulfate receptor)
Variants: S129C/G46C (mutation in the periplasmic sulfate receptor, dissociation of sulfate from the mutant enzyme is very slow under oxidizing conditions and increases more than 200-fold when reducing agent is added. This effect is attributed to a loss of interdomain structural flexibility in the presence of the disulfide)
Purification: periplasmic sulfate receptor

Laudenbach, D.E.; Grossmann, A.R. Characterization and mutagenesis of sulfur-regulated genes in a Cyanobacterium: evidence for function in sulfate transport (1991), J. Bacteriol., 173, 2739-2750.
Organisms: Marchantia polymorpha, Synechococcus sp.
Protein: strain PCC 7942 [Synechococcus sp.]
Substrates and products: ATP + H2O + sulfate/out -> ADP + phosphate + sulfate/in [Synechococcus sp., Marchantia polymorpha]; ATP + H2O + thiosulfate/out -> ADP + phosphate + thiosulfate/in [Marchantia polymorpha]; ATP + H2O + thiosulfate/out -> ADP + phosphate + thiosulfate/in (thiosulfate can be transported by two permease systems. One of theses systems is the sulfate permease, while the other does not required cysT and cysW gene products but uses other integral membrane components) [Synechococcus sp.]
Localisation: chloroplast envelope [Marchantia polymorpha]; membrane (ATP-binding protein, associated to) [Synechococcus sp.]
Subunits: cysA encodes the membrane-associated ATP-binding protein, sbpA encodes the sulfate-binding protein, cysT and cysW encode proteins that may form a channel for the transport of sulfate across the cytoplasmic membrane, cysT encodes a polypeptide that has some homology to a family of prokaryotic regulatory proteins [Synechococcus sp.]

Hryniewicz, M.; Sirko, A.; Palucha, A.; Boeck, A.; Hulanicka, D. Sulfate and thiosulfate transport in Escherichia coli K-12: identification of a gene encoding a novel protein involved in thiosulfate binding (1990), J. Bacteriol., 172, 3358-3366.
Organisms: Escherichia coli
Protein: K-12
Substrates and products: ATP + H2O + sulfate/out -> ADP + phosphate + sulfate/in; ATP + H2O + thiosulfate/out -> ADP + phosphate + thiosulfate/in
Subunits: identification of the cysP gene product as a thiosulfate-binding protein

Scheffel, F.; Demmer, U.; Warkentin, E.; Huelsmann, A.; Schneider, E.; Ermler, U. Structure of the ATPase subunit CysA of the putative sulfate ATP-binding cassette (ABC) transporter from Alicyclobacillus acidocaldarius (2005), FEBS Lett., 579, 2953-2958.
Organisms: Alicyclobacillus acidocaldarius
Substrates and products: ATP + H2O + sulfate/out -> ADP + phosphate + sulfate/in
KM: 1.4 mM for ATP (wild type enzyme CysA, at 60°C)
Subunits: dimer (x-ray crystallography)
Crystal structure: hanging drop vapour diffusion method
Cloning: expressed in Escherichia coli strain JM109
Purification: Ni-NTA column chromatography
Names used: ATPase subunit; CysA

Zolotarev, A.S.; Unnikrishnan, M.; Shmukler, B.E.; Clark, J.S.; Vandorpe, D.H.; Grigorieff, N.; Rubin, E.J.; Alper, S.L. Increased sulfate uptake by E. coli overexpressing the SLC26-related SulP protein Rv1739c from Mycobacterium tuberculosis (2008), Comp. Biochem. Physiol. A, 149, 255-266.
Organisms: Mycobacterium tuberculosis, Mycobacterium tuberculosis H37Rv
Protein: gene Rv1739c [Mycobacterium tuberculosis, Mycobacterium tuberculosis H37Rv]
Natural substrates and products: facilitation of bacterial sulfate uptake by Rv1739c requires CysA and its associated sulfate permease activity, thus Rv1739c may be a CysTWA-dependent sulfate transporter [Mycobacterium tuberculosis, Mycobacterium tuberculosis H37Rv]
Substrates and products: ATP + H2O + sulfate/out -> ADP + phosphate + sulfate/in (facilitation of bacterial sulfate uptake by Rv1739c requires CysA and its associated sulfate permease activity, thus Rv1739c may be a CysTWA-dependent sulfate transporter) [Mycobacterium tuberculosis, Mycobacterium tuberculosis H37Rv]; Na+-independent sulfate uptake [Mycobacterium tuberculosis, Mycobacterium tuberculosis H37Rv]
Metals and ions: Na+-independent sulfate uptake [Mycobacterium tuberculosis]
Inhibitors (-): carbonyl cyanide 3-chloro-phenylhydrazone [Mycobacterium tuberculosis]; no inhibition by bicarbonate, nitrate, or phosphate, or by the anion transport inhibitor NS3623 [Mycobacterium tuberculosis]; N-ethylmaleimide [Mycobacterium tuberculosis]; selenate [Mycobacterium tuberculosis]; sulfite [Mycobacterium tuberculosis]; thiosulfate [Mycobacterium tuberculosis]
KM: 0.004 mM for sulfate (pH 6.0, recombinant enzyme) [Mycobacterium tuberculosis]
Variants: mutation to serine of the three cysteine residues of Rv1739c does not affect magnitude, pH-dependence, or pharmacology of sulfate uptake [Mycobacterium tuberculosis]
pH optimum: 6 [Mycobacterium tuberculosis]
pH range: 5-8 (no activity below pH 5.0 and above pH 8.0) [Mycobacterium tuberculosis]
Cloning: inducible expression of Rv1739c in an Escherichia coli strain EWP44 lacking CysA does not increase sulfate uptake by intact cells. Expression of Rv1739c in a Mycobacterium bovis BCG strain lacking the ABC sulfate permease subunit CysA cannot complement sulfate auxotrophy. Induction of Rv1739c expression in Escherichia coli increases bacterial uptake of sulfate, but not Cl-, formate, or oxalate. Sulfate uptake is also increased by overexpression of the Rv1739c transmembrane domain, but not of the cytoplasmic C-terminal STAS domain [Mycobacterium tuberculosis]
Names used: Rv1739c [Mycobacterium tuberculosis]

Marietou, A.; Roy, H.; Jorgensen, B.B.; Kjeldsen, K.U. Sulfate transporters in dissimilatory sulfate reducing microorganisms a comparative genomics analysis (2018), Front. Microbiol., 9, 309 .
Organisms: Bacillus subtilis, Corynebacterium glutamicum
Natural substrates and products: ATP + H2O + sulfate-[sulfate-binding protein][side 1] -> ADP + phosphate + sulfate[side 2] + [sulfate-binding protein][side 1] + H+ [Bacillus subtilis, Corynebacterium glutamicum]
Names used: CysP [Bacillus subtilis]; CysZ [Corynebacterium glutamicum]; sulfate transporter [Bacillus subtilis, Corynebacterium glutamicum]